Measured equilibrium constants and enthalpies of enzyme-catalysed reactions
reduced thioredoxin(aq) + NADP(aq) = oxidized thioredoxin(aq) + NADPH(aq)
  Moore E.C.; Reichard P.; Thelander L.; J. Biol. Chem.; 239 3445 (1964). Method: spectrophotometry. Buffer: Tris (0.098 mol dm-3).
  - K' 2, T 298.15 K, pH 9, rating C
  - K' 0.27, T 298.15 K, pH 8, rating C
  - K' 0.036, T 298.15 K, pH 7, rating C

Thermodynamics of the reactions of thioredoxin reductase (NADPH) (EC 1.6.4.5), NIST TECRDB.